alpha-D-Man-(1->3)-[alpha-D-Man-(1->6)]-beta-D-Man-(1->4)-D-GlcNAc + H2O = alpha-D-Man-(1->3)-beta-D-Man-(1->4)-D-GlcNAc + D-mannose
Rhea reaction RHEA:84971

Left side:
- alpha-D-Man-(1->3)-[alpha-D-Man-(1->6)]-beta-D-Man-(1->4)-D-GlcNAc [N-[(3R,4R,5S,6R)-5-[(2S,3S,4S,5R,6R)-3,5-Dihydroxy-4-[(2S,3S,4S,5S,6R)-3,4,5-trihydroxy-6-(hydroxymethyl)oxan-2-yl]oxy-6-[[(2S,3S,4S,5S,6R)-3,4,5-trihydroxy-6-(hydroxymethyl)oxan-2-yl]oxymethyl]oxan-2-yl]oxy-2,4-dihydroxy-6-(hydroxymethyl)oxan-3-yl]acetamide]: CHEBI:154381; formula C26H45NO21, charge 0; SMILES CC(=O)N[C@H]1C(O)O[C@H](CO)[C@@H](O[C@@H]2O[C@H](CO[C@H]3O[C@H](CO)[C@@H](O)[C@H](O)[C@@H]3O)[C@@H](O)[C@H](O[C@H]3O[C@H](CO)[C@@H](O)[C@H](O)[C@@H]3O)[C@@H]2O)[C@@H]1O
- H2O [water]: CHEBI:15377; formula H2O, charge 0; SMILES O
Right side:
- alpha-D-Man-(1->3)-beta-D-Man-(1->4)-D-GlcNAc [N-[(3R,4R,5S,6R)-5-[(2S,3S,4S,5R,6R)-3,5-Dihydroxy-6-(hydroxymethyl)-4-[(2R,3S,4S,5S,6R)-3,4,5-trihydroxy-6-(hydroxymethyl)oxan-2-yl]oxyoxan-2-yl]oxy-2,4-dihydroxy-6-(hydroxymethyl)oxan-3-yl]acetamide]: CHEBI:151271; formula C20H35NO16, charge 0; SMILES CC(=O)N[C@H]1C(O)O[C@H](CO)[C@@H](O[C@@H]2O[C@H](CO)[C@@H](O)[C@H](O[C@H]3O[C@H](CO)[C@@H](O)[C@H](O)[C@@H]3O)[C@@H]2O)[C@@H]1O
- D-mannose [D-mannopyranose]: CHEBI:4208; formula C6H12O6, charge 0; SMILES OC[C@H]1OC(O)[C@@H](O)[C@@H](O)[C@@H]1O
Reaction SMILES (left to right): CC(=O)N[C@H]1C(O)O[C@H](CO)[C@@H](O[C@@H]2O[C@H](CO[C@H]3O[C@H](CO)[C@@H](O)[C@H](O)[C@@H]3O)[C@@H](O)[C@H](O[C@H]3O[C@H](CO)[C@@H](O)[C@H](O)[C@@H]3O)[C@@H]2O)[C@@H]1O.[H]O[H]>>CC(=O)N[C@H]1C(O)O[C@H](CO)[C@@H](O[C@@H]2O[C@H](CO)[C@@H](O)[C@H](O[C@H]3O[C@H](CO)[C@@H](O)[C@H](O)[C@@H]3O)[C@@H]2O)[C@@H]1O.OC[C@H]1OC(O)[C@@H](O)[C@@H](O)[C@@H]1O
Status: approved, chemically balanced.
Cross-references: KEGG R08717

Enzymes curated in Swiss-Prot (4 proteins, 4 organisms):
- Homo sapiens (Human): MAN2B2, Epididymis-specific alpha-mannosidase (Q9Y2E5; physiological direction left-to-right; experimental; PMID:1577805, PMID:16115860, PMID:31775018)
- Mus musculus (Mouse): Man2b2, Epididymis-specific alpha-mannosidase (O54782; physiological direction left-to-right; by similarity)
- Pongo abelii (Sumatran orangutan) (Pongo pygmaeus abelii): MAN2B2, Epididymis-specific alpha-mannosidase (Q5RDJ3; physiological direction left-to-right; by similarity)
- Sus scrofa (Pig): MAN2B2, Epididymis-specific alpha-mannosidase (Q28949; physiological direction left-to-right; by similarity)

Literature: PMID:16115860, PMID:31775018, PMID:1577805
